Pathway figure: Schematic of the nuclear factor erythroid 2-related factor 2 (Nrf2)/Keap1 signaling pathway and some of the potential mechanisms by which exercise training (ExT) impacts Nrf2, antioxidant enzymes, oxidative stress, and sympathetic nerve activity
Paper: Exercise training upregulates Nrf2 protein in the rostral ventrolateral medulla of mice with heart failure. Ahmed M. Wafi, et al. J Appl Physiol (1985). 2019 Nov 1;127(5):1349-1359. PMC6879836, Fig. 6
Possible Homo sapiens genes, matched automatically to the figure's text: KEAP1

Caption: A schematic of the nuclear factor erythroid 2-related factor 2 (Nrf2)/Keap1 signaling pathway and some of the potential mechanisms by which exercise training (ExT) impacts Nrf2, antioxidant enzymes, oxidative stress, and sympathetic nerve activity. ARE, antioxidant response element; NQO-1, NAD(P)H quinone dehydrogenase 1; ROS, reactive oxygen species; RVLM, rostral ventrolateral medulla.
